cbx8b (ZFIN:ZDB-GENE-050522-325)
Organism: Danio rerio
Type: Gene Ontology causal activity model

Annotated activities:
- cbx8b acts causally upstream of or within hematopoietic progenitor cell differentiation [mutant phenotype: PMID 24240475]